Caption: Schematic of the erbB2 pathway and points of small molecule intervention.,, Combinations that inhibit both the transcription of erbB2 and the lifetime or activity of the mature protein have a synergistic increase in activity against erbB2-driven cancer cells. Drug combinations to synergistically target disorders ranging from cancer to inflammation have been identified in recent years. These combinations often have the benefit of reduced toxicity in addition to increased selectivity relative to the single agents. However, applications to inhibitors of protein–protein interactions and, in particular, the transient and poorly characterized protein–protein interactions that regulate transcription have not been reported.−,
Paper: Synergistic Enhancement of the Potency and Selectivity of Small Molecule Transcriptional Inhibitors. Christopher E. Taylor, et al. ACS Med Chem Lett. 2012 Jan 12;3(1):30-34. PMC3285112, F1
Pathway figure: Synergistic Enhancement of the Potency and Selectivity of Small Molecule Transcriptional Inhibitors
